triphenylphosphine oxide
organism not stated, Comparative Toxicogenomics Database, MeSH C063888

Triphenylphosphine oxide results in decreased activity of protein:
- TRPM5 (PMID 25787141)
